RHEA:36219: phospholipase D

Enzyme classification: EC 3.1.4.4, phospholipase D
Equation: a 1-O-(1Z-alkenyl)-2-acyl-sn-glycero-3-phosphoethanolamine + H2O = 1-O-(1Z-alkenyl)-2-acyl-sn-glycero-3-phosphate + ethanolamine + H(+)
Left side:
- a 1-O-(1Z-alkenyl)-2-acyl-sn-glycero-3-phosphoethanolamine [1-(Z)-alk-1-enyl-2-acyl-sn-glycero-3-phosphoethanolamine zwitterion]: CHEBI:77290; formula C8H14NO7PR2, charge 0; SMILES */C=C\OC[C@H](COP(=O)([O-])OCC[NH3+])OC(*)=O
- H2O [water]: CHEBI:15377; formula H2O, charge 0; SMILES O
Right side:
- 1-O-(1Z-alkenyl)-2-acyl-sn-glycero-3-phosphate [1-(Z)-alk-1-enyl-2-acyl-sn-glycero-3-phosphate(2−)]: CHEBI:77284; formula C6H7O7PR2, charge -2; SMILES */C=C\OC[C@H](COP(=O)([O-])[O-])OC(*)=O
- ethanolamine [ethanolaminium(1+)]: CHEBI:57603; formula C2H8NO, charge 1; SMILES [NH3+]CCO
- H(+) [hydron]: CHEBI:15378; formula H, charge 1; SMILES [H+]
Reaction SMILES (left to right): */C=C\OC[C@H](COP(=O)([O-])OCC[NH3+])OC(*)=O.[H]O[H]>>*/C=C\OC[C@H](COP(=O)([O-])[O-])OC(*)=O.[NH3+]CCO.[H+]
Status: approved, chemically balanced.
